Complex: DISC1-ZNF365 complex
Species: Homo sapiens
Database: CORUM
Functions: neurogenesis; generation of neurons
Purification: two hybrid
Reference: PMID 19191256

Subunits (2):
- DISC1 (DISC1 scaffold protein): Disrupted in schizophrenia 1 protein
- ZNF365 (zinc finger protein 365): Protein ZNF365
